Distinct roles of enzymes MTHFD1L and MTHFR in the folate-related one-carbon cycle
Distinct effects of folate pathway genes MTHFR and MTHFD1L on ruminative response style: a potential risk mechanism for depression. N Eszlari, et al. Transl Psychiatry. 2016 Mar;6(3):e745. PMC4872445, Figure 2

Distinct roles of enzymes MTHFD1L and MTHFR in the folate-related one-carbon cycle. MTHFD1L: mitochondrial monofunctional C1-tetrahydrofolate synthase enzyme; MTHFD1: cytoplasmic trifunctional C1-tetrahydrofolate synthase enzyme; MTHFR: 5,10-methylenetetrahydrofolate reductase enzyme; SAM: S-adenosylmethionine (a methyl donor in numerous reactions). The arrows represent different reactions or a flow between the mitochondrion and cytoplasm (as appropriate), and the most important enzymes (with bold) and substrates are represented.

Candidate Homo sapiens genes, from OCR of the figure and alias matching: MTHFR, MTHFD1, MTHFD1L
